Tyrosine degradation in an organism that the file does not name
Subsystem of OptFlux repository model iMA871, a genome-scale metabolic model of an organism that the file does not name. It holds 1 reaction and 2 genes.

- Oxygen_O2 + 3-(4-Hydroxyphenyl)pyruvate_C9H8O4 => Homogentisate_C8H8O4 + CO2_CO2 in the cytoplasm. 4-hydroxyphenylpyruvate dioxygenase (EC 1.13.11.27), encoded by g190603 or g124205.